MNXR202913: reaction in the MetaNetX namespace

Reaction: a short-chain (2E)-enoyl-CoA (MNXM151685) + H2O (WATER) = a (3R)-3-hydroxyacyl-CoA (MNXM731619)
Not balanced or not checked.
Compounds:
- a short-chain (2E)-enoyl-CoA (MNXM151685; chebi:87488), C24H33N7O17P3S*, charge -4, SMILES [*]/C=C/C(=O)SCCNC(=O)CCNC(=O)[C@H](O)C(C)(C)COP(=O)([O-])OP(=O)([O-])OC[C@H]1O[C@@H](N2C=NC3=C2N=CN=C3N)[C@H](O)[C@@H]1OP(=O)([O-])[O-]
- H2O (WATER; mnx:WATER), H2O, charge 0, SMILES [H]O[H]
- a (3R)-3-hydroxyacyl-CoA (MNXM731619; chebi:57319), C24H35N7O18P3S*, charge -4, SMILES [*][C@@H](O)CC(=O)SCCNC(=O)CCNC(=O)[C@H](O)C(C)(C)COP(=O)([O-])OP(=O)([O-])OC[C@H]1O[C@@H](N2C=NC3=C2N=CN=C3N)[C@H](O)[C@@H]1OP(=O)([O-])[O-]

The same reaction in each source database:
- Rhea 78863: a short-chain (3R)-hydroxy fatty acyl-CoA = a short-chain (2E)-enoyl-CoA + H2O
